Relations of Homo sapiens CSF2RB in Comparative Toxicogenomics Database, through Pathway Commons
Pathway Commons computed the links between genes from records about chemicals. Many just mean that two genes share a chemical or a treatment in the cited papers.

CSF2RB has its expression controlled by EPO [PMID 30837834].
CSF2RB is affected by (-)-demecolcine [PMID 23649840]; 5-aza-2'-deoxycytidine [PMID 21095227]; Arsenic Trioxide [PMID 15070760]; CGP 52608 [PMID 28238834]; Flavonoids analog [PMID 15465739]; Lactic Acid [PMID 30851411]; N(alpha)-methyl-L-tryptophan [PMID 31054353]; all-trans-retinoic acid [PMID 33167477]; benzene [PMID 20036648]; benzo[a]pyrene [PMID 27901495]; benzo[e]pyrene [PMID 30157460]; bis(2-ethylhexyl) phthalate [PMID 31163220]; cyclosporin A [PMID 27989131]; fonofos [PMID 22847954]; formaldehyde [PMID 23649840]; methapyrilene [PMID 30157460]; monosodium L-glutamate [PMID 30837834]; nickel atom [PMID 25583101]; nickel sulfate [PMID 18202158]; parathion [PMID 22847954]; polyphenol [PMID 15465739]; sodium arsenite [PMID 28589171]; sodium dodecyl sulfate [PMID 31734321]; terbufos [PMID 22847954].
CSF2RB is in a complex with RORA.